Pathway figure: Illustration of main mechanisms of trastuzumab resistance (in red) and targeted agents to circumvent resistance (in blue)
Paper: Integrating Molecular Mechanisms and Clinical Evidence in the Management of Trastuzumab Resistant or Refractory HER-2+ Metastatic Breast Cancer. Hilda Wong, et al. Oncologist. 2011 Nov;16(11):1535-1546. PMC3233287, Figure 2
Text mining of the figure suggests these Homo sapiens genes: GRB2, PTEN, PIK3CA, IGF1R, TSC2, TSC1

Caption: Illustration of main mechanisms of trastuzumab resistance (in red) and targeted agents to circumvent resistance (in blue). Truncated HER-2 expression prevents binding of trastuzumab. Alternative signaling, such as through HER-3, can lead to continued downstream signaling. The PI3K–AKT pathway can be constitutively activated through loss of PTEN or PIK3CA mutations. Lapatinib inhibits downstream signaling of HER-2 and p95HER-2. T-DM1 provides additional cytotoxic activity. HSP90 inhibitors, such as tanespimycin, lead to degradation of p95HER-2. Pertuzumab prevents dimerization of HER-2 and HER-3. Cixutumumab inhibits IGF-1R. Everolimus is a mTORC1 inhibitor. Other investigational agents in early clinical development are also shown in italics.Abbreviations: ERK, extracellular signal–related kinase; GRB2, growth factor receptor-bound protein 2; HER-2, human epidermal growth factor receptor; HSP90, heat shock protein 90; IGF-1R, insulin-like growth factor 1 receptor; MEK, mitogen-activated protein kinase/ERK kinase; mTORC1, mammalian target of rapamycin complex 1; mTORC2, mammalian target of rapamycin complex 2; PI3K, phosphoinositide 3-kinase; PIP2, phosphatidylinositol-bisphosphate; PIP3, phosphatidylinositol-trisphosphate; PTEN, phosphatase and tensin homologue deleted on chromosome ten; RHeB, Ras homolog enriched in brain; SOS; son of sevenless; T-DM1, trastuzumab–DM1 conjugate; TKI, tyrosine kinase inhibitor; TSC, tuberous sclerosis protein.
